# GT2
KEGG glycan G00119
Also called: (Gal)1 (GalNAc)1 (Glc)1 (Neu5Ac)3 (Cer)1

Properties:
  Mass: 1401.3 (Cer)
  Composition: (Gal)1 (GalNAc)1 (Glc)1 (Neu5Ac)3 (Cer)1

Reactions:
  UDP-N-acetyl-D-galactosamine + GT3 <=> UDP + GT2 (R05952, EC 2.4.1.92)
  UDP-D-galactose + GT2 <=> UDP + GT1c (R05953, EC 2.4.1.62)

Pathways:
  Glycosphingolipid biosynthesis - ganglio series (map00604)
  Metabolic pathways (map01100)

Classification:
  Lipids > SP  Sphingolipids > SP06 Acidic glycosphingolipids > SP0601 Gangliosides

Cross-references:
  CCSD:  1015 6898 29477 31903 32693 33689 36145 44053 44826 46270
  50225 50261
  GlycomeDB: 537
  JCGGDB: JCGG-STR026362
  LipidBank: GSG1108
